MNXR204688: reaction in the MetaNetX namespace

Reaction: H(+) (MNXM1) + riboflavin (MNXM270) + 2 L-cysteine (MNXM738068) = 4a,5-dihydroriboflavin (MNXM727501) + L-cystine (MNXM927)
Mass and charge balanced.

The same reaction in each source database:
- VMH ESHCYS2_FPe: Riboflavin + 2 L-cysteine => Reduced riboflavin + L-cystine
